Bromodeoxyuridine
Rattus norvegicus, Comparative Toxicogenomics Database, MeSH D001973

Effects on cell and tissue processes:
- Bromodeoxyuridine results in increased cellular response to DNA damage stimulus, in Spermatocytes (PMID 27059372)
- cyanidin inhibits the reaction [[[IL17A protein co-treated with Freund's Adjuvant] results in increased cellular response to DNA damage stimulus] which results in increased abundance of Bromodeoxyuridine], in Synoviocytes, Cells, Cultured (PMID 32044269)
- [[IL17A protein co-treated with Freund's Adjuvant] results in increased cellular response to DNA damage stimulus] which results in increased abundance of Bromodeoxyuridine, in Synoviocytes, Cells, Cultured (PMID 32044269)
- NSC 74859 inhibits the reaction [[[IL17A protein co-treated with Freund's Adjuvant] results in increased cellular response to DNA damage stimulus] which results in increased abundance of Bromodeoxyuridine], in Synoviocytes, Cells, Cultured (PMID 32044269)
- [Mitomycin co-treated with Bromodeoxyuridine] results in decreased mitotic cell cycle, in Brain, Neuroglia, Cell Line, Tumor (PMID 2568944)
